N(6)-methyl-lysine oxidase
Rhea reaction RHEA:23200

Enzyme classification: EC 1.5.3.4, N(6)-methyl-lysine oxidase
Equation: N(6)-methyl-L-lysine + O2 + H2O = L-lysine + formaldehyde + H2O2
Left side:
- N(6)-methyl-L-lysine [N6-methyl-L-lysinium(1+)]: CHEBI:58202; formula C7H17N2O2, charge 1; SMILES C[NH2+]CCCC[C@H]([NH3+])C(=O)[O-]
- O2 [dioxygen]: CHEBI:15379; formula O2, charge 0; SMILES O=O
- H2O [water]: CHEBI:15377; formula H2O, charge 0; SMILES O
Right side:
- L-lysine [L-lysinium(1+)]: CHEBI:32551; formula C6H15N2O2, charge 1; SMILES [NH3+]CCCC[C@H]([NH3+])C(=O)[O-]
- formaldehyde: CHEBI:16842; formula CH2O, charge 0; SMILES C=O
- H2O2 [hydrogen peroxide]: CHEBI:16240; formula H2O2, charge 0; SMILES OO
Reaction SMILES (left to right): C[NH2+]CCCC[C@H]([NH3+])C(=O)[O-].O=O.[H]O[H]>>[NH3+]CCCC[C@H]([NH3+])C(=O)[O-].[H]C([H])=O.[H]OO[H]
Status: approved, chemically balanced.
Gene Ontology function: GO:0050134 N6-methyl-lysine oxidase activity
Cross-references: MetaCyc N6-METHYL-LYSINE-OXIDASE-RXN; KEGG R00612
Specific form of: an N-methyl-L-amino acid + O2 + H2O = an L-alpha-amino acid + formaldehyde + H2O2 (RHEA:11472)

Literature: PMID:14257609
